Organism: Homo sapiens
Location: Cell membrane; Multi-pass membrane protein; Multi-pass membrane protein; Cell junction; synapse; postsynaptic cell membrane
General function: Involved in ion transport
Specific function: The glycine receptor is a neurotransmitter-gated ion channel. Binding of glycine to its receptor increases the chloride conductance and thus produces hyperpolarization (inhibition of neuronal firing)
Domains: Neur_chan_LBD (PF02931), Neur_chan_memb (PF02932)

## Associated metabolites
Chloride ion; Glycine (PMID 17154252, 17550639); Lindane (PMID 12614680, 20600211)

## Gene Ontology
Component: cell part; membrane; membrane part; postsynaptic membrane; intrinsic to membrane; integral to membrane; integral to plasma membrane
Function: glycine binding; binding; transmitter-gated ion channel activity; extracellular-glycine-gated chloride channel activity; inhibitory extracellular ligand-gated ion channel activity; extracellular ligand-gated ion channel activity; ligand-gated ion channel activity; ion channel activity; ion transmembrane transporter activity; substrate-specific transmembrane transporter activity; transmembrane transporter activity; transporter activity; amino acid binding; carboxylic acid binding
Process: inorganic anion transport; anion transport; ion transport; transport; chloride transport; establishment of localization

## References
PMID 15489334, PMID 18187866, PMID 9677400

Protein: Glycine receptor subunit alpha-3 (gene GLRA3, UniProt O75311, HMDBP08218, locus 4q33-q34)